GDP-L-colitose biosynthesis (MetaCyc pathway; reactions matched in BKMS-react)

- GDP-mannose 4,6-dehydratase (EC 4.2.1.47) [Homo sapiens GMDS; Mus musculus Gmds; Escherichia coli K-12 gmd; Arabidopsis thaliana GMD1, MUR1]: GDP-alpha-D-mannose = GDP-4-dehydro-alpha-D-rhamnose + H2O
   note: natural substrates
   ids: KEGG R00888; MetaCyc GDPMANDEHYDRA-RXN; SABIO-RK 588; BRENDA BR426
- GDP-L-colitose synthase (EC 1.1.1.356): GDP-beta-L-colitose + NADP+ = GDP-4-dehydro-3,6-dideoxy-alpha-D-mannose + NADPH + H+
   note: natural substrates
   ids: MetaCyc RXN-8955; BRENDA BR50593
- GDP-L-colitose synthase (EC 1.1.1.356): GDP-beta-L-colitose + NAD+ = GDP-4-dehydro-3,6-dideoxy-alpha-D-mannose + NADH + H+
   note: natural substrates
   ids: MetaCyc RXN-8955_WOP; BRENDA BR50593_WOP
- GDP-4-dehydro-6-deoxy-alpha-D-mannose 3-dehydratase (EC 4.2.1.168); no enzyme assigned: GDP-4-dehydro-alpha-D-rhamnose + L-glutamate = 2-GDP-[(2S,3S,6R)-5-amino-6-methyl-3,6-dihydro-2H-pyran-3-ol] + 2-oxoglutarate + H2O
   note: natural substrates
   ids: MetaCyc RXN-8954; BRENDA BR51780
- no enzyme assigned; GDP-4-dehydro-6-deoxy-alpha-D-mannose 3-dehydratase (EC 4.2.1.168): 2-GDP-[(2S,3S,6R)-5-amino-6-methyl-3,6-dihydro-2H-pyran-3-ol] = 2-GDP-[(2S,3S,6R)-5-imino-6-methyloxan-3-ol]
   note: natural substrates
   ids: MetaCyc RXN-15217; BRENDA BR51781
- no enzyme assigned: 2-GDP-[(2S,3S,6R)-5-imino-6-methyloxan-3-ol] + H2O = GDP-4-dehydro-3,6-dideoxy-alpha-D-mannose + ammonium
   note: natural substrates
   ids: MetaCyc RXN-15218
Gene names in square brackets are Swiss-Prot proteins with that EC number.